Organism: Homo sapiens
Specific function: Acts as a zinc-influx transporter (Potential).

Gene Ontology
Biological process: transmembrane transport
Cellular component: integral to membrane; plasma membrane
Molecular function: zinc ion transmembrane transporter activity

Protein: Zinc transporter ZIP3 (gene SLC39A3, UniProt Q9BRY0, HMDBP11936, locus 19p13.3); also called Solute carrier family 39 member 3, Zrt- and Irt-like protein 3, ZIP-3